PKP1 (Homo sapiens): relations recorded in PhosphoSitePlus

PKP1 has its phosphorylation controlled by AKT2 [PMID 20686112, 22617229, 23444369, 24719451, 27251275].